Pathway: peptidoglycan biosynthesis
Organism: Borreliella burgdorferi (strain ZS7) (Borrelia burgdorferi)

Class: Cell wall biogenesis

Member: D-alanine--D-alanine ligase, gene ddl (BbuZS7_0201), UniProt B7J1D2, EC 6.3.2.4
  2 D-alanine + ATP = D-alanyl-D-alanine + ADP + phosphate + H(+) [RHEA:11224]
  Cofactors: Mg(2+), Mn(2+)
  Location: Cytoplasm
  Function: Cell wall formation.
  Evidence for the pathway: by sequence model
Member: Phospho-N-acetylmuramoyl-pentapeptide-transferase, gene mraY (BbuZS7_0309), UniProt B7J1N1, EC 2.7.8.13
  UDP-N-acetyl-alpha-D-muramoyl-L-alanyl-gamma-D-glutamyl-meso-2,6-diaminopimeloyl-D-alanyl-D-alanine + di-trans,octa-cis-undecaprenyl phosphate = di-trans,octa-cis-undecaprenyl diphospho-N-acetyl-alpha-D-muramoyl-L-alanyl-D-glutamyl-meso-2,6-diaminopimeloyl-D-alanyl-D-alanine + UMP [RHEA:28386]
  Cofactors: Mg(2+)
  Location: Cell inner membrane; Multi-pass membrane protein
  Evidence for the pathway: by sequence model
Member: UDP-N-acetylmuramoylalanine--D-glutamate ligase, gene murD (BbuZS7_0598), UniProt B7J2E8, EC 6.3.2.9
  UDP-N-acetyl-alpha-D-muramoyl-L-alanine + D-glutamate + ATP = UDP-N-acetyl-alpha-D-muramoyl-L-alanyl-D-glutamate + ADP + phosphate + H(+) [RHEA:16429]
  Location: Cytoplasm
  Evidence for the pathway: by sequence model
Member: UDP-N-acetylglucosamine--N-acetylmuramyl-(pentapeptide) pyrophosphoryl-undecaprenol N-acetylglucosamine transferase, gene murG (BbuZS7_0795), UniProt B7J0L2, EC 2.4.1.227
  di-trans,octa-cis-undecaprenyl diphospho-N-acetyl-alpha-D-muramoyl-L-alanyl-D-glutamyl-meso-2,6-diaminopimeloyl-D-alanyl-D-alanine + UDP-N-acetyl-alpha-D-glucosamine = di-trans,octa-cis-undecaprenyl diphospho-[N-acetyl-alpha-D-glucosaminyl-(1->4)]-N-acetyl-alpha-D-muramoyl-L-alanyl-D-glutamyl-meso-2,6-diaminopimeloyl-D-alanyl-D-alanine + UDP + H(+) [RHEA:31227]
  Location: Cell inner membrane; Peripheral membrane protein; Cytoplasmic side
  Function: Cell wall formation. Catalyzes the transfer of a GlcNAc subunit on undecaprenyl-pyrophosphoryl-MurNAc-pentapeptide (lipid intermediate I) to form undecaprenyl-pyrophosphoryl-MurNAc-(pentapeptide)GlcNAc (lipid intermediate II).
  Evidence for the pathway: by sequence model
